Pathway: (R)-mevalonate biosynthesis
Organism: Methanococcus maripaludis (strain DSM 14266 / JCM 13030 / NBRC 101832 / S2 / LL)

Class: Metabolic intermediate biosynthesis

Sub-pathway: (R)-mevalonate from acetyl-CoA
Step 2 of 3: Hydroxymethylglutaryl-CoA synthase, gene MMP1211, UniProt Q6LXY3, EC 2.3.3.10
  acetoacetyl-CoA + acetyl-CoA + H2O => (3S)-3-hydroxy-3-methylglutaryl-CoA + CoA + H(+) [RHEA:10188]
  Evidence for the pathway: by sequence model
